Regulon: GntR regulon
Organism: Marinomonas sp. MWYL1
Source: RegPrecise 3
Regulator type: Transcription factor
Regulation mode: repressor
Size: 5 genes in 1 operons
Method: comparative genomics reconstruction; positions are relative to the first gene's start codon
Biological process: Gluconate utilization
Effector: Gluconate
Regulator family: LacI
Regulator locus tag: Mmwyl1_0694
Regulog: GntR - Oceanospirillales/Alteromonadales

Regulated operons:
Operon gntX-gntY-gntZ-gntK-gntR
  Sites: AAATGTTATCGGTAACATCA at -123 (score 5.6); TCTAGTTACCGGTAACATTT at -100 (score 5.7)
  gntX (Mmwyl1_0698): Predicted gluconate TRAP family transporter, DctP subunit
  gntY (Mmwyl1_0697): Predicted gluconate TRAP family transporter, DctQ subunit
  gntZ (Mmwyl1_0696): Predicted gluconate TRAP family transporter, DctM subunit
  gntK (Mmwyl1_0695): Thermoresistant gluconokinase (EC 2.7.1.12)
  gntR (Mmwyl1_0694): Gluconate utilization transcriptional regulator GntR, LacI family
